MNXR202295: reaction in the MetaNetX namespace

Reaction: reduced [NADPH--hemoprotein reductase] + cyathadiol + O2 = oxidized [NADPH--hemoprotein reductase] + cyathatriol + H2O
Not balanced or not checked.
Compounds:
- reduced [NADPH--hemoprotein reductase] (MNXM1090405; rheaG:11964)
- cyathadiol (MNXM1378761; chebi:194346), C20H32O2, charge 0, SMILES CC(C)C1=C2[C@H]3CCC(CO)=C[C@H](O)[C@]3(C)CC[C@@]2(C)CC1
- O2 (MNXM735438; chebi:15379), O2, charge 0, SMILES O=O
- oxidized [NADPH--hemoprotein reductase] (MNXM1090406; rheaG:11965)
- cyathatriol (MNXM1378763; chebi:194349), C20H32O3, charge 0, SMILES CC(C)C1=C2[C@H]3C[C@@H](O)C(CO)=C[C@H](O)[C@]3(C)CC[C@@]2(C)CC1
- H2O (WATER; mnx:WATER), H2O, charge 0, SMILES [H]O[H]

The same reaction in each source database:
- Rhea 75563: cyathadiol + reduced [NADPH--hemoprotein reductase] + O2 = cyathatriol + oxidized [NADPH--hemoprotein reductase] + H2O + H(+)
